S-Nitrosoglutathione
Mus musculus, Comparative Toxicogenomics Database, MeSH D026422

S-Nitrosoglutathione results in decreased expression of mRNA:
- Bnip3 (PMID 11592958)

S-Nitrosoglutathione results in increased activity of protein:
- Casp3 (PMID 10205001)

Interactions in context:
- [SPL-334 results in decreased activity of ADH5 protein] which results in decreased metabolism of S-Nitrosoglutathione (PMID 26209236)
- Cyclosporine inhibits the reaction [S-Nitrosoglutathione results in increased activity of CASP3 protein] (PMID 10205001)
- Tacrolimus inhibits the reaction [S-Nitrosoglutathione results in increased activity of CASP3 protein] (PMID 10205001)

Effects on cell and tissue processes:
- Cyclosporine inhibits the reaction [S-Nitrosoglutathione results in increased apoptotic process], in Macrophages, Peritoneal, Cells, Cultured (PMID 10205001)
- S-Nitrosoglutathione results in increased apoptotic process, in Macrophages, Peritoneal, Cells, Cultured (PMID 10205001)
- Tacrolimus inhibits the reaction [S-Nitrosoglutathione results in increased apoptotic process], in Macrophages, Peritoneal, Cells, Cultured (PMID 10205001)
